POU1F1 (POU class 1 homeobox 1)
Signalling relations curated in SPIKE. Organism: Homo sapiens.

Upstream: LHX4 regulates (effect not stated) POU1F1 by transcription regulation [Machinis 2005, PMID 15998782] [Castinetti 2008, PMID 18445675]
Interacts with: ETS1 [PMID 9032233]; PPARG [PMID 11891224]